ND5 (NADH dehydrogenase, subunit 5 (complex I))
Signalling relations curated in SPIKE. Organism: Homo sapiens.

- Member of: HP subcomplex (complex)
- Interacts with: GLUL (Y2H) [PMID 20936779]